# CYP1A1
Organism: Homo sapiens
Identifier: P04798
Protein name: Cytochrome P450 1A1

Regulation collected from pathway and interaction resources:
- Signalling regulators without a cited paper, each inhibits CYP1A1: AHR [Wang]
- AHR (Aryl hydrocarbon receptor) activates (majority of sources) or inhibits CYP1A1 [DoRothEA-A, ExTRI, HOCOMOCO, HTRI, HTRIdb, KEGG, NTNU.Curated, Pavlidis2021, SIGNOR, TRRUST, DoRothEA confidence A; PMID 10359656, 10496959, 10731723, 11207035, 11368516, 11516172, 12051991, 12139968, 12213390, 12369894, 12376470, 12917420, 1312672, 1314586, 14729673, 15325265, 15460448, 15608132, 15820101, 15832810, 15958654, 16531450, 16601081, 16891067, 16972788, 17012224, 17182795, 17599377, 17682057, 17707585, 17707923, 17785579, 18824009, 19022240, 19154183, 19268519, 19287966, 19376845, 19525444, 20051482, 20732341, 2082180, 21104991, 21250977, 21292640, 21357676, 21646728, 2166952, 21732638, 22187486, 24639079, 2846558, 8386305, 8391813, 8631128, 8631852, 8646792, 8647831, 8666157, 8824276, 9013560, 9374477, 9635862, 9698073, 9853009, 9865727]
- ARNT (Aryl hydrocarbon receptor nuclear translocator) induces transcription of CYP1A1 [ExTRI, SIGNOR, TRRUST, DoRothEA confidence D; PMID 12369894, 12376470, 15832810, 16111650, 17012224, 17023418, 19255421, 19287966, 19376845, 22387692, 8631128, 8647831, 9374477, 9717460]
- ESR1 (Estrogen receptor) represses transcription of CYP1A1 [DoRothEA-A, ExTRI, GEREDB, HTRI, HTRIdb, PAZAR, RegNetwork, TRED, TRRUST, DoRothEA confidence A; PMID 15837795, 15858227, 16010691, 16972788, 17511620, 20716622, 22837390]
- NFIC (Nuclear factor 1 C-type) represses transcription of CYP1A1 [ExTRI, RegNetwork, TRED, TRRUST, DoRothEA confidence A; PMID 10490621, 11093759, 11239493]
- USF1 (Upstream stimulatory factor 1) represses transcription of CYP1A1 [ExTRI, RegNetwork, TRED, TRRUST, DoRothEA confidence A; PMID 11270661, 9374477, 9388470]
- NFKB1 complex induces transcription of CYP1A1 [ExTRI, TRRUST; PMID 18078826, 19928584]
- NFKB1+NFKB2 complex induces transcription of CYP1A1 [ExTRI, TRRUST; PMID 18078826, 19928584]
- NFKB1+REL complex induces transcription of CYP1A1 [ExTRI, TRRUST; PMID 18078826, 19928584]
- NFKB1+RELA complex induces transcription of CYP1A1 [ExTRI, TRRUST; PMID 18078826, 19928584]
- NFKB1+RELB complex induces transcription of CYP1A1 [ExTRI, TRRUST; PMID 18078826, 19928584]
- NFKB2 complex induces transcription of CYP1A1 [ExTRI, TRRUST; PMID 18078826, 19928584]
- NFKB2+REL complex induces transcription of CYP1A1 [ExTRI, TRRUST; PMID 18078826, 19928584]
- NFKB2+RELA complex induces transcription of CYP1A1 [ExTRI, TRRUST; PMID 18078826, 19928584]
- NFKB2+RELB complex induces transcription of CYP1A1 [ExTRI, TRRUST; PMID 18078826, 19928584]
- NR3C1 (Glucocorticoid receptor) induces transcription of CYP1A1 [ExTRI, GEREDB, NTNU.Curated; PMID 2916850, 9512490]
- POU2F1 (POU domain, class 2, transcription factor 1) represses transcription of CYP1A1 [ExTRI, NTNU.Curated; PMID 8632766, 8729008]
- PPARA (Peroxisome proliferator-activated receptor alpha) induces transcription of CYP1A1 [DoRothEA-A, ExTRI, GEREDB, HTRI, HTRIdb, NTNU.Curated, RegNetwork, TRED, TRRUST, DoRothEA confidence A; PMID 15521013, 21304969]
- PPARG (Peroxisome proliferator-activated receptor gamma) represses transcription of CYP1A1 [ExTRI, NTNU.Curated; PMID 15521013, 18308446]
- REL complex induces transcription of CYP1A1 [ExTRI, TRRUST; PMID 18078826, 19928584]
- RELA complex induces transcription of CYP1A1 [ExTRI, TRRUST; PMID 18078826, 19928584]
- RELA+RELB complex induces transcription of CYP1A1 [ExTRI, TRRUST; PMID 18078826, 19928584]
- RELB complex induces transcription of CYP1A1 [ExTRI, TRRUST; PMID 18078826, 19928584]
- REL+RELA complex induces transcription of CYP1A1 [ExTRI, TRRUST; PMID 18078826, 19928584]
- REL+RELB complex induces transcription of CYP1A1 [ExTRI, TRRUST; PMID 18078826, 19928584]
- BRCA1 (Breast cancer type 1 susceptibility protein) induces transcription of CYP1A1 [HTRI, HTRIdb, TRRUST; PMID 16567799]
- E2F4 (Transcription factor E2F4) regulates transcription of CYP1A1 [HTRIdb; PMID 17531812]
- FOXO1 (Forkhead box protein O1) induces transcription of CYP1A1 [ExTRI, NTNU.Curated; PMID 21817852]
- FOXP3 (Forkhead box protein P3) regulates transcription of CYP1A1 [HTRIdb; PMID 20554955]
- KLF13 (Krueppel-like factor 13) represses transcription of CYP1A1 [ExTRI, GEREDB, NTNU.Curated; PMID 12036432]
- KLF16 (Krueppel-like factor 16) represses transcription of CYP1A1 [ExTRI, NTNU.Curated, PAZAR, TFactS; PMID 12036432]
- KLF4 (Krueppel-like factor 4) represses transcription of CYP1A1 [ExTRI, GEREDB, NTNU.Curated, TRRUST, DoRothEA confidence D; PMID 9651398]
- NFKB1 (Nuclear factor NF-kappa-B p105 subunit) induces transcription of CYP1A1 [TRRUST, DoRothEA confidence D; PMID 19928584]
- NR0B2 (Nuclear receptor subfamily 0 group B member 2) represses transcription of CYP1A1 [ExTRI, GEREDB, NTNU.Curated; PMID 11368516]
- PPARD (Peroxisome proliferator-activated receptor delta) induces transcription of CYP1A1 [ExTRI, NTNU.Curated; PMID 24639079]
- RARA (Retinoic acid receptor alpha) induces transcription of CYP1A1 [TRRUST, DoRothEA confidence D; PMID 15325265]
- RELA (Transcription factor p65) induces transcription of CYP1A1 [TRRUST, DoRothEA confidence D; PMID 19928584]
- RXRA (Retinoic acid receptor RXR-alpha) induces transcription of CYP1A1 [HTRI, HTRIdb, JASPAR, DoRothEA confidence C; PMID 15521013]
- VDR (Vitamin D3 receptor) induces transcription of CYP1A1 [ExTRI, TRRUST, DoRothEA confidence D; PMID 22837390]
- Transcription factors without a cited paper, each induces transcription of CYP1A1: AHR+ARNT [KEGG-MEDICUS]
- Transcription factors without a cited paper, each represses transcription of CYP1A1: REST [TFactS]
- hsa-miR-125b targets the mRNA of CYP1A1 [miRecords; PMID 18056640]
- Small molecules without a cited paper, each acts on CYP1A1: 135398738, 148124, 30323, 31703, 60953, 644241 [CancerDrugsDB]
- Binding partners, no direction known: CYB5A [HPRD, SPIKE; PMID 6102994, 16189514]; POU2F3 [KEGG]

Intercellular roles and location: intracellular, receptor, transmembrane